MNXR194307: reaction in the MetaNetX namespace

Reaction: holo-[(phenol)carboxyphthiodiolenone synthase] + a long-chain fatty acyl-AMP = a long-chain fatty acyl-[(phenol)carboxyphthiodiolenone synthase] + AMP
Not balanced or not checked.

The same reaction in each source database:
- Rhea 64664: a long-chain fatty acyl-AMP + holo-[(phenol)carboxyphthiodiolenone synthase] = a long-chain fatty acyl-[(phenol)carboxyphthiodiolenone synthase] + AMP + H(+)
